Relations of Homo sapiens GNG11 in Comparative Toxicogenomics Database, through Pathway Commons
Pathway Commons computed the links between genes from records about chemicals. Many just mean that two genes share a chemical or a treatment in the cited papers.

GNG11 has its expression controlled by INS [PMID 28628672]; NOG [PMID 27188386].
GNG11 has its state changed by AQP7 [PMID 11972053, 32406909]; AQP9 [PMID 11972053, 19341753, 32406909]; AS3MT [PMID 28537708, 32406909]; CTSL [PMID 23968587, 32406909]; GSTO1 [PMID 16930657, 32406909]; PNP [PMID 12928150, 19248796, 32406909]; SLCO1B1 [PMID 16479312, 32406909].
GNG11 is affected by 17beta-estradiol [PMID 20660070, 22574217]; 2,2',5,5'-tetrachlorobiphenyl [PMID 36804509]; 2,3,7,8-tetrachlorodibenzodioxine [PMID 16960034, 19684285, 20106945]; 2,4-dichlorophenol [PMID 34523531]; 2-methylcholine [PMID 21179406]; 3-isobutyl-1-methyl-7H-xanthine [PMID 28628672]; 4-hydroxyphenyl retinamide [PMID 16671099]; Lactic Acid [PMID 30851411]; aflatoxin B1 [PMID 20106945, 22100608, 30157460]; all-trans-retinoic acid [PMID 21934132, 23724009]; aristolochic acid A [PMID 33212167]; arsenite(3-) [PMID 32406909]; belinostat [PMID 26272509]; benzene [PMID 19162166]; benzo[a]pyrene [PMID 20064835, 20106945, 27901495, 32234424]; benzo[a]pyrene diol epoxide I [PMID 20382639]; bis(2-ethylhexyl) phthalate [PMID 31163220]; bisphenol A [PMID 25181051, 28628672, 29275510, 34947998]; bleomycin A5 [PMID 21040473]; carbamazepine [PMID 25979313]; cisplatin [PMID 27392435]; cobalt dichloride [PMID 19320972, 19376846]; copper(II) sulfate [PMID 19549813]; crocidolite asbestos [PMID 28056339, 29523930]; dexamethasone [PMID 28628672].
GNG11 is affected by dorsomorphin [PMID 27188386]; doxorubicin [PMID 29803840]; genistein [PMID 26865667]; indometacin [PMID 28628672]; ketoconazole [PMID 36621641]; mercury dibromide [PMID 26272509]; methylmercury chloride [PMID 28001369]; methylparaben [PMID 31745603]; nickel sulfate [PMID 22714537]; panobinostat [PMID 26272509, 27188386]; paracetamol [PMID 26690555, 29067470]; phenylmercury acetate [PMID 26272509, 27188386]; piroxicam [PMID 21858171]; progesterone [PMID 20660070]; sodium arsenite [PMID 22714537]; sunitinib [PMID 31533062]; temozolomide [PMID 31758290]; trichostatin A [PMID 24935251, 26272509, 27188386]; valproic acid [PMID 23179753, 24383497, 24935251, 25979313, 26272509, 27188386 and 2 more]; vorinostat [PMID 26272509, 27188386]; zinc sulfate [PMID 12756304].
GNG11 is in a complex with G3BP1.